BU 224
Rattus norvegicus, Comparative Toxicogenomics Database, MeSH C105826

Interactions in context:
- BU 224 inhibits the reaction [SLC22A3 protein results in increased uptake of 1-Methyl-4-phenylpyridinium] (PMID 12411423)
